Virtual Cell model, repository virtualcell/vcdb: 00 1-Cell PK acid/base/neut total

Monobasic molecule M transport simulator v.1

Mt is total concentration of M in each compartment.

a = apical lumen of intestine, where drug initially is introduced as high concentration. pH = 6.8

aMem = apical side membrane of enterocyte. Membrane potential Eam. -9.3mV

c = cytosolic compartment of enterocyte. pH = 7.0

m = mitochondria of enterocyte. pH = 8.0

mMem = mitochondrial membrane Membrane potential Emm = -160mV

b = basolateral lumen of enterocyte. pH = 7.4

bMem = basolateral side membrane of enterocyte. Membrane potential Ebm = 119mV

Compartments: m; a; c; b; aMem; bMem; mMem

Species
- Mt_m [m]: initial 0
- Mt_b [b]: initial 0
- Mt_a [a]: initial 1000
- Mt_c [c]: initial 0

Reactions
1. flux_ac: Mt_a [a] <=> Mt_c [c]
   rate = ((Pn * ((fn_a * Mt_a) - (fn_c * Mt_c))) + (Pc * Na * ((fc_a * Mt_a) - (fc_c * Mt_c * exp(Na))) / ( - 1.0 + exp(Na))))
   with fc_a = (fn_a * (10.0 ^ (i * (pHa - pKa)))) 1, Pc = (10.0 ^ ( - 0.7 + logP_c)) um.s-1, Na = (c * Eam * (4.56 + _F_) / _R_ / (10.15 + _T_)) 1, fn_a = (1.0 / ((Wa / gamma_na) + (Kn_a / gamma_na) + (Wa * (10.0 ^ (i * (pHa - pKa))) / gamma_da) + (Kd_a * (10.0 ^ (i * (pHa - pKa))) / gamma_da))) 1, fn_c = (1.0 / ((Wc / gamma_nc) + (Kn_c / gamma_nc) + (Wc * (10.0 ^ (i * (pHc - pKa))) / gamma_dc) + (Kd_c * (10.0 ^ (i * (pHc - pKa))) / gamma_dc))) 1, Pn = (10.0 ^ ( - 0.7 + logP_n)) um.s-1, fc_c = (fn_c * (10.0 ^ (i * (pHc - pKa)))) 1, pKa = 9.6 1, i = floor( - c) 1, pHc = 7 1, logP_n = (((2.2 + (0.33 * logKow_n)) * ((c > 0.0) && (c < 0.001))) + ((2.2 + (0.33 * logKow_n)) * (c > 0.1)) + ((2.2 + (0.37 * logKow_n)) * (c < 0.0))) 1, logP_c = (((2.2 + (0.33 * logKow_c)) * ((c > 0.0) && (c < 0.001))) + ((2.0 + (0.37 * logKow_c)) * (c > 0.1)) + ((2.6 + (0.33 * logKow_c)) * (c < 0.0))) 1, pHa = 6.8 1, Kn_a = (1.22 * La * (10.0 ^ logP_n)) 1, gamma_da = 1 1, gamma_na = 1 1, Kd_a = (1.22 * La * (10.0 ^ logP_c)) 1, Wa = (1.0 - La) 1, La = 0 1, Kn_c = (1.22 * Lc * (10.0 ^ logP_n)) 1, gamma_dc = 0.737998 1, Wc = (1.0 - Lc) 1, gamma_nc = 1.23027 1, Kd_c = (1.22 * Lc * (10.0 ^ logP_c)) 1, Lc = 0.05 1, logKow_c = ( - 3.7 + logKow_n) 1, logKow_n = 3.1 1, c = 1 1
   in aMem
2. flux_cb: Mt_c [c] <=> Mt_b [b]
   rate = ((Pn * ((fn_c * Mt_c) - (fn_b * Mt_b))) + (Pc * Nb * ((fc_c * Mt_c) - (fc_b * Mt_b * exp(Nb))) / ( - 1.0 + exp(Nb))))
   with Pc = (10.0 ^ ( - 0.7 + logP_c)) um.s-1, Nb = - (c * (4.56 + _F_) * Ebm / _R_ / (10.15 + _T_)) 1, fn_b = (1.0 / ((Wb / gamma_nb) + (Kn_b / gamma_nb) + (Wb * (10.0 ^ (i * (pHb - pKa))) / gamma_db) + (Kd_b * (10.0 ^ (i * (pHb - pKa))) / gamma_db))) 1, fn_c = (1.0 / ((Wc / gamma_nc) + (Kn_c / gamma_nc) + (Wc * (10.0 ^ (i * (pHc - pKa))) / gamma_dc) + (Kd_c * (10.0 ^ (i * (pHc - pKa))) / gamma_dc))) 1, Pn = (10.0 ^ ( - 0.7 + logP_n)) um.s-1, fc_c = (fn_c * (10.0 ^ (i * (pHc - pKa)))) 1, fc_b = (fn_b * (10.0 ^ (i * (pHb - pKa)))) 1, pKa = 9.6 1, i = floor( - c) 1, pHb = 7.4 1, pHc = 7 1, logP_n = (((2.2 + (0.33 * logKow_n)) * ((c > 0.0) && (c < 0.001))) + ((2.2 + (0.33 * logKow_n)) * (c > 0.1)) + ((2.2 + (0.37 * logKow_n)) * (c < 0.0))) 1, logP_c = (((2.2 + (0.33 * logKow_c)) * ((c > 0.0) && (c < 0.001))) + ((2.0 + (0.37 * logKow_c)) * (c > 0.1)) + ((2.6 + (0.33 * logKow_c)) * (c < 0.0))) 1, Kn_b = (1.22 * Lb * (10.0 ^ logP_n)) 1, gamma_db = 1 1, Wb = (1.0 - Lb) 1, gamma_nb = 1 1, Kd_b = (1.22 * Lb * (10.0 ^ logP_c)) 1, Lb = 0 1, Kn_c = (1.22 * Lc * (10.0 ^ logP_n)) 1, gamma_dc = 0.737998 1, Wc = (1.0 - Lc) 1, gamma_nc = 1.23027 1, Kd_c = (1.22 * Lc * (10.0 ^ logP_c)) 1, Lc = 0.05 1, logKow_c = ( - 3.7 + logKow_n) 1, logKow_n = 3.1 1, c = 1 1
   in bMem
3. flux_cm: Mt_c [c] <=> Mt_m [m]
   rate = ((Pn * ((fn_c * Mt_c) - (fn_m * Mt_m))) + (Pc * Nm * ((fc_c * Mt_c) - (fc_m * Mt_m * exp(Nm))) / ( - 1.0 + exp(Nm))))
   with Pc = (10.0 ^ ( - 0.7 + logP_c)) um.s-1, fc_m = (fn_m * (10.0 ^ (i * (pHm - pKa)))) 1, fn_m = (1.0 / ((Wm / gamma_nm) + (Kn_m / gamma_nm) + (Wm * (10.0 ^ (i * (pHm - pKa))) / gamma_dm) + (Kd_m * (10.0 ^ (i * (pHm - pKa))) / gamma_dm))) 1, fn_c = (1.0 / ((Wc / gamma_nc) + (Kn_c / gamma_nc) + (Wc * (10.0 ^ (i * (pHc - pKa))) / gamma_dc) + (Kd_c * (10.0 ^ (i * (pHc - pKa))) / gamma_dc))) 1, Pn = (10.0 ^ ( - 0.7 + logP_n)) um.s-1, fc_c = (fn_c * (10.0 ^ (i * (pHc - pKa)))) 1, Nm = (c * Emm * _F_ / _R_ / (10.15 + _T_)) 1, pKa = 9.6 1, i = floor( - c) 1, pHc = 7 1, logP_n = (((2.2 + (0.33 * logKow_n)) * ((c > 0.0) && (c < 0.001))) + ((2.2 + (0.33 * logKow_n)) * (c > 0.1)) + ((2.2 + (0.37 * logKow_n)) * (c < 0.0))) 1, pHm = 8 1, Kn_m = (1.22 * Lm * (10.0 ^ logP_n)) 1, gamma_dm = 1 1, gamma_nm = 1 1, Kd_m = (1.22 * Lm * (10.0 ^ logP_c)) 1, Wm = (1.0 - Lm) 1, Lm = 0 1, logP_c = (((2.2 + (0.33 * logKow_c)) * ((c > 0.0) && (c < 0.001))) + ((2.0 + (0.37 * logKow_c)) * (c > 0.1)) + ((2.6 + (0.33 * logKow_c)) * (c < 0.0))) 1, Kn_c = (1.22 * Lc * (10.0 ^ logP_n)) 1, gamma_dc = 0.737998 1, Wc = (1.0 - Lc) 1, gamma_nc = 1.23027 1, Kd_c = (1.22 * Lc * (10.0 ^ logP_c)) 1, Lc = 0.05 1, logKow_c = ( - 3.7 + logKow_n) 1, logKow_n = 3.1 1, c = 1 1
   in mMem